Organism: Anaeromyxobacter dehalogenans (strain ATCC BAA-258 / DSM 21875 / 2CP-1)

Member: D-alanine--D-alanine ligase, gene ddl (A2cp1_3914), UniProt B8J8F1, EC 6.3.2.4
  2 D-alanine + ATP = D-alanyl-D-alanine + ADP + phosphate + H(+) [RHEA:11224]
  Cofactors: Mg(2+), Mn(2+)
  Location: Cytoplasm
  Evidence for the pathway: by sequence model
Member: Phospho-N-acetylmuramoyl-pentapeptide-transferase, gene mraY (A2cp1_3908), UniProt B8J8E5, EC 2.7.8.13
  UDP-N-acetyl-alpha-D-muramoyl-L-alanyl-gamma-D-glutamyl-meso-2,6-diaminopimeloyl-D-alanyl-D-alanine + di-trans,octa-cis-undecaprenyl phosphate = di-trans,octa-cis-undecaprenyl diphospho-N-acetyl-alpha-D-muramoyl-L-alanyl-D-glutamyl-meso-2,6-diaminopimeloyl-D-alanyl-D-alanine + UMP [RHEA:28386]
  Cofactors: Mg(2+)
  Location: Cell inner membrane; Multi-pass membrane protein
  Function: Catalyzes the initial step of the lipid cycle reactions in the biosynthesis of the cell wall peptidoglycan: transfers peptidoglycan precursor phospho-MurNAc-pentapeptide from UDP-MurNAc-pentapeptide onto the lipid carrier undecaprenyl phosphate, yielding undecaprenyl-pyrophosphoryl-MurNAc-pentapeptide, known as lipid I.
  Evidence for the pathway: by sequence model
Member: UDP-N-acetylglucosamine 1-carboxyvinyltransferase, gene murA (A2cp1_0394), UniProt B8JAU0, EC 2.5.1.7
  phosphoenolpyruvate + UDP-N-acetyl-alpha-D-glucosamine = UDP-N-acetyl-3-O-(1-carboxyvinyl)-alpha-D-glucosamine + phosphate [RHEA:18681]
  Location: Cytoplasm
  Function: Cell wall formation. Adds enolpyruvyl to UDP-N-acetylglucosamine.
  Evidence for the pathway: by sequence model
Member: UDP-N-acetylenolpyruvoylglucosamine reductase, gene murB (A2cp1_3913), UniProt B8J8F0, EC 1.3.1.98
  UDP-N-acetyl-alpha-D-muramate + NADP(+) = UDP-N-acetyl-3-O-(1-carboxyvinyl)-alpha-D-glucosamine + NADPH + H(+) [RHEA:12248]
  Cofactors: FAD
  Location: Cytoplasm
  Function: Cell wall formation.
  Evidence for the pathway: by sequence model
Member: UDP-N-acetylmuramate--L-alanine ligase, gene murC (A2cp1_3912), UniProt B8J8E9, EC 6.3.2.8
  UDP-N-acetyl-alpha-D-muramate + L-alanine + ATP = UDP-N-acetyl-alpha-D-muramoyl-L-alanine + ADP + phosphate + H(+) [RHEA:23372]
  Location: Cytoplasm
  Evidence for the pathway: by sequence model
Member: UDP-N-acetylglucosamine--N-acetylmuramyl-(pentapeptide) pyrophosphoryl-undecaprenol N-acetylglucosamine transferase, gene murG (A2cp1_3911), UniProt B8J8E8, EC 2.4.1.227
  di-trans,octa-cis-undecaprenyl diphospho-N-acetyl-alpha-D-muramoyl-L-alanyl-D-glutamyl-meso-2,6-diaminopimeloyl-D-alanyl-D-alanine + UDP-N-acetyl-alpha-D-glucosamine = di-trans,octa-cis-undecaprenyl diphospho-[N-acetyl-alpha-D-glucosaminyl-(1->4)]-N-acetyl-alpha-D-muramoyl-L-alanyl-D-glutamyl-meso-2,6-diaminopimeloyl-D-alanyl-D-alanine + UDP + H(+) [RHEA:31227]
  Location: Cell inner membrane; Peripheral membrane protein; Cytoplasmic side
  Evidence for the pathway: by sequence model

Pathway: peptidoglycan biosynthesis (cell wall biogenesis) in Anaeromyxobacter dehalogenans (strain ATCC BAA-258 / DSM 21875 / 2CP-1).
